ERA genomic network
A modulator based regulatory network for ERα signaling pathway. Heng-Yi Wu, et al. BMC Genomics. 2012;13(Suppl 6):S6-S6. PMC3481450, F4

ERα genomic network. 85 selected modulator and 56 target genes constructed the ERα genomic network in MCF-7 cell.
